Lipa mouse PMID:31023823
Organism: Mus musculus
Type: Gene Ontology causal activity model
Gene products: Lipa

Activities:
1. activity of Lipa [mutant phenotype: PMID 31023823]
   occurs in: hepatocyte [PMID 31023823]
   is causally upstream of or within lipid storage [mutant phenotype: PMID 31023823]
2. activity of Lipa [mutant phenotype: PMID 31023823]
   occurs in: hepatocyte [PMID 31023823]
   is causally upstream of or within response to dietary excess [mutant phenotype: PMID 31023823]
3. activity of Lipa [mutant phenotype: PMID 31023823]
   occurs in: hepatocyte [PMID 31023823]
   is causally upstream of or within lipid metabolic process [mutant phenotype: PMID 31023823]
4. activity of Lipa [mutant phenotype: PMID 31023823]
   occurs in: hepatocyte [PMID 31023823]
   is causally upstream of or within response to vitamin A [mutant phenotype: PMID 31023823]
5. activity of Lipa [mutant phenotype: PMID 31023823]
   occurs in: hepatocyte [PMID 31023823]
   is causally upstream of or within gene expression [mutant phenotype: PMID 31023823]